SDC3 (syndecan 3)
Signalling relations curated in SPIKE. Organism: Homo sapiens.

- Interacts with: PTN (IP) [PMID 16713569]; TUBB2A (IP) [PMID 16189514]; MDK (IP) [PMID 16713569]; CTTN (IP) [PMID 16189514]; FYN (IP) [PMID 16713569]